# Pnpla1, patatin-like phospholipase domain containing 1 (Rattus norvegicus)

Lipid-related gene in the LIPID MAPS Proteome Database (LMP013460). Gene ID 361812. UniProt D4A3G9.

Alternate names: patatin-like phospholipase domain-containing protein 1;
Map Location: 20p12
Similarity: Contains patatin domain
GO process: lipid metabolic process (IEA)
GO component: cytoplasm (IEA)
Domains: Acyl transferase/acyl hydrolase/lysophospholipase; Patatin/Phospholipase A2-related